Organism: Bacillus cereus (strain 03BB102)

Sub-pathway: D-fructose 6-phosphate from N-acetylneuraminate
Step 5 of 5: Glucosamine-6-phosphate deaminase, gene nagB (BCA_4166), UniProt C1EQS8, EC 3.5.99.6
  alpha-D-glucosamine 6-phosphate + H2O = beta-D-fructose 6-phosphate + NH4(+) [RHEA:12172]
  Evidence for the pathway: by sequence model

Pathway: N-acetylneuraminate degradation (amino-sugar metabolism) in Bacillus cereus (strain 03BB102).
